Phosphatidylethanolamine biosynthesis in Methylibium petroleiphilum (strain ATCC BAA-1232 / LMG 22953 / PM1)

Class: Phospholipid metabolism

Sub-pathway: phosphatidylethanolamine from CDP-diacylglycerol
Step 2 of 2: Phosphatidylserine decarboxylase proenzyme, gene psd (Mpe_A2796), UniProt A2SJL1, EC 4.1.1.65
  a 1,2-diacyl-sn-glycero-3-phospho-L-serine + H(+) = a 1,2-diacyl-sn-glycero-3-phosphoethanolamine + CO2 [RHEA:20828]
  Cofactors: pyruvate
  Location: Cell membrane; Peripheral membrane protein
  Evidence for the pathway: by sequence model
